(4Z)-4-[(2E)-3-carboxylato-3-hydroxyprop-2-en-1-ylidene]-3,4-dihydro-2H-pyrrole-2-carboxylate (cpd24083) in ModelSEED biochemistry

formula C9H7NO5, charge -2, mass 211.0; SMILES O=C([O-])/C(O)=C\C=C1/C=NC(C(=O)[O-])C1; InChIKey QUZOMBZXQSSZPK-HRRFYUOKSA-L

MetaCyc CPD-13900

Formed in:
- 5-(L-Alanin-3-yl)-2-hydroxy-cis,cis-muconate 6-semialdehyde <=> H2O + H+ + (4Z)-4-[(2E)-3-carboxylato-3-hydroxyprop-2-en-1-ylidene]-3,4-dihydro-2H-pyrrole-2-carboxylate (rxn23203)
Consumed in:
- H+ + (4Z)-4-[(2E)-3-carboxylato-3-hydroxyprop-2-en-1-ylidene]-3,4-dihydro-2H-pyrrole-2-carboxylate => 4-(3-carboxy-3-oxo-propenyl)-2,3-dihydro-1H-pyrrole-2-carboxylate (rxn23204)